Organism: Homo sapiens

Complexes listed under this subunit:
1. BAFL-BAF complex: [this subunit], BANF2 [CORUM; PMID 16337940]
2. [this subunit] homodimer protein: [this subunit] x2 [CORUM, PDB; PMID 9783751; PDB:6urj, PDB:6usd, PDB:6usb, PDB:6unt, PDB:6url, PDB:6us0, PDB:6urz, PDB:2ezx]

Subunit: BANF1